Data on one enzyme class from the literature (BRENDA) (part 1 of 2)
Reaction: ATP + L-aspartate + tRNAAsx = AMP + diphosphate + L-aspartyl-tRNAAsx

Curnow, A.W.; Tumbula, D.L.; Pelaschier, J.T.; Min, B.; Söll, D. Glutamyl-tRNAGln amidotransferase in Deinococcus radiodurans may be confined to asparagine biosynthesis (1998), Proc. Natl. Acad. Sci. USA, 95, 12838-12843.
Organisms: Deinococcus radiodurans, Deinococcus radiodurans R1 / ATCC 13939 / DSM 20539
Natural substrates and products: ATP + L-aspartate + tRNAAsp -> AMP + diphosphate + Asp-tRNAAsp [Deinococcus radiodurans, Deinococcus radiodurans R1 / ATCC 13939 / DSM 20539]
Cloning: expression in Escherichia coli [Deinococcus radiodurans]

Schmitt, E.; Moulinier, L.; Fujiwara, S.; Imanaka, T.; Thierry, J.C.; Moras, D. Crystal structure of aspartyl-tRNA synthetase from Pyrococcus kodakaraensis KOD: archaeon specificity and catalytic mechanism of adenylate formation (1998), EMBO J., 17, 5227-5237.
Organisms: Thermococcus kodakarensis
Natural substrates and products: ATP + L-aspartate + tRNAAsp -> AMP + diphosphate + Asp-tRNAAsp
Metals and ions: Mg2+ (3 mol per mol of enzyme)
Activators (+): ATP
Crystal structure: hanging drop technique, 24°C, 5 days in Crystal Screen I or II, solutions containing either polyethylene glycol or ethylene glycol
Cloning: expression in JM101Tr cells
Purification: recombinant enzyme

Becker, H.D.; Roy, H.; Moulinier, L.; Mazauric, M.H.; Keith, G.; Kern, D. Thermus thermophilus contains an eubacterial and an archaebacterial aspartyl-tRNA synthetase (2000), Biochemistry, 39, 3216-3230.
Organisms: Thermus thermophilus
Natural substrates and products: ATP + L-aspartate + tRNAAsp -> AMP + diphosphate + Asp-tRNAAsp
Substrates and products: ATP + L-aspartate + tRNAAsn -> AMP + diphosphate + Asp-tRNAAsn (only the enzyme AspRS2 aspartylates tRNAAsn)
KM: 0.00003 mM for tRNAAsp (AspRS1); 0.00006 mM for tRNAAsn (AspRS2); 0.00007 mM for tRNAAsp (AspRS2); 0.005 mM for aspartate (AspRS2); 0.03 mM for aspartate (AspRS1); 0.033 mM for ATP (AspRS2); 0.28 mM for ATP (AspRS1)
kcat: 0.092 s-1 for tRNAAsn (AspRS2); 0.24 s-1 for tRNAAsp (AspRS2); 7.2 s-1 for tRNAAsp (AspRS1)
Specific activity: 32.1 µmol/min/mg
Cloning: overexpression in Escherichia coli
Purification: recombinant enzyme

Tumbula-Hansen, D.; Feng, L.; Toogood, H.; Stetter, K.O.; Söll, D. Evolutionary divergence of the archaeal aspartyl-tRNA synthetases into discriminating and nondiscriminating forms (2002), J. Biol. Chem., 277, 37184-37190.
Organisms: Methanothermobacter thermautotrophicus, Methanothermobacter thermautotrophicus DSM 1053
Natural substrates and products: ATP + L-aspartate + tRNAAsn -> AMP + diphosphate + L-aspartyl-tRNAAsn [Methanothermobacter thermautotrophicus, Methanothermobacter thermautotrophicus DSM 1053]; ATP + L-aspartate + tRNAAsp -> AMP + diphosphate + L-aspartyl-tRNAAsp [Methanothermobacter thermautotrophicus, Methanothermobacter thermautotrophicus DSM 1053]
Cloning: expression in Escherichia coli [Methanothermobacter thermautotrophicus]

Min, B.; Kitabatake, M.; Polycarpo, C.; Pelaschier, J.; Raczniak, G.; Ruan, B.; Kobayashi, H.; Namgoong, S.; Soll, D. Protein synthesis in Escherichia coli with mischarged tRNA (2003), J. Bacteriol., 185, 3524-3526.
Organisms: Chlamydia trachomatis, Deinococcus radiodurans, Halobacterium salinarum
Natural substrates and products: ATP + Asp + tRNAAsn -> AMP + diphosphate + aspartyl-tRNAAsn (while large amounts of Asp-tRNAAsn are detrimental to Escherichia coli with trypA34 missense mutation, a smaller amount supports protein synthesis and allows the formation of up to 38% of the wild-type level of missense-suppressed tryptophan synthetase) [Halobacterium salinarum]; ATP + Asp + tRNAAsn -> AMP + diphosphate + aspartyl-tRNAAsn (while large amounts pf Asp-tRNAAsn are detrimental to Escherichia coli with trypA34 missense mutation, a smaller amount supports protein synthesis and allows the formation of up to 38% of the wild-type level of missense-suppressed tryptophan synthetase) [Chlamydia trachomatis, Deinococcus radiodurans]
Cloning: Escherichia coli trypA34 missense mutant transformed with heterologous ND-aspS gene [Chlamydia trachomatis, Halobacterium salinarum, Deinococcus radiodurans]

Akochy, P.M.; Bernard, D.; Roy, P.H.; Lapointe, J. Direct glutaminyl-tRNA biosynthesis and indirect asparaginyl-tRNA biosynthesis in Pseudomonas aeruginosa PAO1 (2004), J. Bacteriol., 186, 767-776.
Organisms: Pseudomonas aeruginosa
Natural substrates and products: ATP + L-aspartate + tRNAAsn -> AMP + diphosphate + L-aspartyl-tRNAAsn (the product L-aspartyl-tRNAAsn is transamidated by amidotransferase to form Asn-tRNAAsn. Synthesis of Asn-tRNA via the indirect pathway)
Cloning: overproduced from the cloned gene in Pseudomonas aeruginosa

Bernard, D.; Akochy, P.M.; Beaulieu, D.; Lapointe, J.; Roy, P.H. Two residues in the anticodon recognition domain of the aspartyl-tRNA synthetase from Pseudomonas aeruginosa are individually implicated in the recognition of tRNAAsn (2006), J. Bacteriol., 188, 269-274.
Organisms: Pseudomonas aeruginosa
Reaction and mechanism: ATP + L-aspartate + tRNAAsx = AMP + diphosphate + L-aspartyl-tRNAAsx (residues H31 and G83 are important determinants for substrate specificity towards tRNA substrates, molecular modeling)
Natural substrates and products: ATP + L-aspartate + tRNAAsn -> AMP + diphosphate + aspartyl-tRNAAsn; ATP + L-aspartate + tRNAAsp -> AMP + diphosphate + aspartyl-tRNAAsp
Substrates and products: ATP + L-aspartate + tRNAAsn -> AMP + diphosphate + L-aspartyl-tRNAAsn (two residues in the anticodon recognition domain of the aspartyl-tRNA synthetase, H31 and G83, are individually implicated in the recognition of tRNAAsn); ATP + L-aspartate + tRNAAsn -> AMP + diphosphate + aspartyl-tRNAAsn (tRNA substrate from Escherichia coli); ATP + L-aspartate + tRNAAsp -> AMP + diphosphate + aspartyl-tRNAAsp (tRNA substrate from Escherichia coli); two residues in the anticodon recognition domain of the enzyme are individually implicated in the recognition of tRNAAsn, nondiscriminating AspRSs possess a histidine at position 31 and usually a glycine at position 83, whereas discriminating AspRSs, EC 6.1.1.12, possess a leucine at position 31 and a residue other than a glycine at position 83
Cofactors: ATP
Metals and ions: Mg2+
Specific activity: activities of wild-type and mutant enzymes with different tRNA substrates
Variants: G83K (aspartylation reaction of the mutant enzyme is 55% as fast as the wild-type enzyme); G83K (site-directed mutagenesis, the mutation increases the specificity of tRNAAsp charging over that of tRNAAsn by 4.2fold); H31L (aspartylation reaction of the mutant enzyme is 84% as fast as the wild-type enzyme); H31L (aspartylation reaction of the mutant enzyme is 92% as fast as the wild-type enzyme); H31L (site-directed mutagenesis, the mutation increases the specificity of tRNAAsp charging over that of tRNAAsn by 3.5fold)
pH optimum: 7.5 (assay at)
Temperature optimum: 37 °C (assay at)
Cloning: gene aspS, DNA and amino acid sequence determination and analysis, expression of His-tagged wild-type and mutant enzymes

Feng, L.; Yuan, J.; Toogood, H.; Tumbula-Hansen, D.; Soll, D. Aspartyl-tRNA synthetase requires a conserved proline in the anticodon-binding loop for tRNA(Asn) recognition in vivo (2005), J. Biol. Chem., 280, 20638-20641.
Organisms: Deinococcus radiodurans
Substrates and products: ATP + L-aspartate + tRNAAsn -> AMP + diphosphate + L-aspartyl-tRNAAsn (aspartyl-tRNA synthetase requires a conserved proline, P77, in the anticodon-binding loop for tRNA(Asn) recognition in vivo. Wild-type enzyme shows a slight preference to tRNAAsn over tRNAAsp); ATP + L-aspartate + tRNAAsp -> AMP + diphosphate + L-aspartyl-tRNAAsp (aspartyl-tRNA synthetase requires a conserved proline, P77, in the anticodon-binding loop for tRNA(Asn) recognition in vivo. Wild-type enzyme shows a slight preference to tRNAAsn over tRNAAsp)
KM: 0.0008 mM for tRNAAsp (37°C, pH 7.0, mutant enzyme P77K); 0.0008 mM for tRNAAsp (37°C, pH 7.0, wild-type enzyme); 0.0013 mM for tRNAAsp (37°C, pH 7.0, mutant enzyme P77K/H28Q); 0.0018 mM for tRNAAsp (37°C, pH 7.0, mutant enzyme H28Q); 0.002 mM for tRNAAsn (37°C, pH 7.0, wild-type enzym); 0.0035 mM for tRNAAsn (37°C, pH 7.0, mutant enzyme P77K/H28Q); 0.0038 mM for tRNAAsn (37°C, pH 7.0, mutant enzyme P77K); 0.0045 mM for tRNAAsn (37°C, pH 7.0, mutant enzyme H28Q)
kcat: 0.14 s-1 for tRNAAsp (37°C, pH 7.0, mutant enzyme P77K/H28Q); 0.15 s-1 for tRNAAsp (37°C, pH 7.0, wild-type enzyme); 0.17 s-1 for tRNAAsp (37°C, pH 7.0, mutant enzyme H28Q); 0.22 s-1 for tRNAAsn (37°C, pH 7.0, mutant enzyme H28Q); 0.22 s-1 for tRNAAsn (37°C, pH 7.0, mutant enzyme P77K/H28Q); 0.28 s-1 for tRNAAsp (37°C, pH 7.0, mutant enzyme P77K); 0.51 s-1 for tRNAAsn (37°C, pH 7.0, wild-type enzym); 0.6 s-1 for tRNAAsn (37°C, pH 7.0, mutant enzyme P77K)
Variants: H28Q (wild-type enzyme shows a slight preference to tRNAAsn over tRNAAsp. Mutation H28Q leads to a reverse tRNA preference); H77K/H28Q (wild-type enzyme shows a slight preference to tRNAAsn over tRNAAsp. Mutation P77K/H28Q leads to a reverse tRNA preference); P77K (wild-type enzyme shows a slight preference to tRNAAsn over tRNAAsp. Mutation P77K leads to a reverse tRNA preference and a 3fold increase in specificity for tRNAASp over tRNAAsn)

Sato, Y.; Maeda, Y.; Shimizu, S.; Hossain, M.T.; Ubukata, S.; Suzuki, K.; Sekiguchi, T.; Takenaka, A. Structure of the nondiscriminating aspartyl-tRNA synthetase from the crenarchaeon Sulfolobus tokodaii strain 7 reveals the recognition mechanism for two different tRNA anticodons (2007), Acta Crystallogr. Sect. D, 63, 1042-1047.
Organisms: no activity in Sulfolobus tokodaii, no activity in Sulfolobus tokodaii 7, Sulfurisphaera tokodaii
Reaction and mechanism: ATP + L-aspartate + tRNAAsx = AMP + diphosphate + L-aspartyl-tRNAAsx (substrate anticodon, GUC for aspartate and GUU for asparagine, recognition site structure and mechanism) [Sulfurisphaera tokodaii]
Natural substrates and products: ATP + L-aspartate + tRNAAsn -> AMP + diphosphate + aspartyl-tRNAAsn (dual activity of the ND-AspRS since an asparaginyl-tRNA synthetase is missing in Sulfolobus tokodaii strain 7) [Sulfurisphaera tokodaii]; ATP + L-aspartate + tRNAAsp -> AMP + diphosphate + aspartyl-tRNAAsp [Sulfurisphaera tokodaii]
Cofactors: ATP [Sulfurisphaera tokodaii]
Metals and ions: Mg2+ [Sulfurisphaera tokodaii]
Subunits: structural comparison of the nondiscriminating AspRS with structures of discriminating AspRSs, EC 6.1.1.12, highly conserved catalytic domain, but different tRNA binding site in the N-terminal domain, overview [Sulfurisphaera tokodaii]
Crystal structure: purified recombinant enzyme, X-ray diffraction structure determination and analysis at 2.3 A resolution [Sulfurisphaera tokodaii]
Cloning: overexpression in Escherichia coli strain BL21(DE3) [Sulfurisphaera tokodaii]
Purification: recombinant enzyme from Escherichia coli strain BL21(DE3) [Sulfurisphaera tokodaii]

Suzuki, K.; Sato, Y.; Maeda, Y.; Shimizu, S.; Hossain, M.T.; Ubukata, S.; Sekiguchi, T.; Takenaka, A. Crystallization and preliminary X-ray crystallographic study of a putative aspartyl-tRNA synthetase from the crenarchaeon Sulfolobus tokodaii strain 7 (2007), Acta Crystallogr. Sect. F, 63, 608-612.
Organisms: no activity in Sulfolobus tokodaii, no activity in Sulfolobus tokodaii 7, Sulfurisphaera tokodaii
Natural substrates and products: ATP + L-aspartate + tRNAAsn -> AMP + diphosphate + aspartyl-tRNAAsn (dual activity of the ND-AspRS since an asparaginyl-tRNA synthetase is missing in Sulfolobus tokodaii strain 7) [Sulfurisphaera tokodaii]; ATP + L-aspartate + tRNAAsp -> AMP + diphosphate + aspartyl-tRNAAsp [Sulfurisphaera tokodaii]
Substrates and products: the purified protein has the ability to catalyze the aspartylation of hydroxylamine through an aspartyl-AMP intermediate [Sulfurisphaera tokodaii]
Cofactors: ATP [Sulfurisphaera tokodaii]
Metals and ions: Mg2+ [Sulfurisphaera tokodaii]
Subunits: x * 49074, sequence calculation [Sulfurisphaera tokodaii]
Molecular weight: 49074 Da (x * 49074, sequence calculation) [Sulfurisphaera tokodaii]
pH optimum: 7.5 (assay at) [Sulfurisphaera tokodaii]
Temperature optimum: 57 °C [Sulfurisphaera tokodaii]
Crystal structure: purified recombinant enzyme, 5-8 mg/ml in 20 mM TrisHCl buffer, pH 7.0, hanging-drop vapour-diffusion method, 26°C, from 0.002 ml protein solution is mixed with 0.002 ml of reservoir solution containing 100 mM sodium HEPES buffer, pH 7.5, containing 100 mM NaCl and 1.6 M (NH4)2SO4, equilibration against 0.7 ml reservoir solution, X-ray diffraction structure determination and analysis at 2.3 A resolution, molecular replacement [Sulfurisphaera tokodaii]
Cloning: overexpression in Escherichia coli strain BL21(DE3) [Sulfurisphaera tokodaii]
Purification: recombinant enzyme from Escherichia coli strain BL21(DE3) by anion exchange and hydroxyapatite chromatography [Sulfurisphaera tokodaii]

Chuawong, P.; Hendrickson, T.L. The nondiscriminating aspartyl-tRNA synthetase from Helicobacter pylori: anticodon-binding domain mutations that impact tRNA specificity and heterologous toxicity (2006), Biochemistry, 45, 8079-8087.
Organisms: Helicobacter pylori
Natural substrates and products: ATP + L-aspartate + tRNAAsn -> AMP + diphosphate + aspartyl-tRNAAsn; ATP + L-aspartate + tRNAAsp -> AMP + diphosphate + aspartyl-tRNAAsp; in bacteria that lack AsnRS, AspRS is nondiscriminating and generates both Asp-tRNAAsp and the noncanonical, misacylated Asp-tRNAAsn, this misacylated tRNA is subsequently repaired by the glutamine-dependent Asp-tRNAAsn/Glu-tRNAGln amidotransferase, EC 6.3.5.6, increasing tRNAAsp specificity in an ND-AspRS diminishes in vivo toxicity
Substrates and products: ATP + L-aspartate + tRNAAsn -> AMP + diphosphate + aspartyl-tRNAAsn (recombinantly produced tRNA substrate); ATP + L-aspartate + tRNAAsp -> AMP + diphosphate + aspartyl-tRNAAsp (recombinantly produced tRNA substrate); tRNA anticodon binding site structures, overview, Helicobacter pylori AspRS is a nondiscriminating enzyme that aminoacylates both tRNAAsp and tRNAAsn, ND-AspRS is 1.7times more efficient at aminoacylating tRNAAsp over tRNAAsn
Cofactors: ATP
Metals and ions: Mg2+
KM: the L81N/L86M mutant does not follow Michaelis-Menten kinetics; 0.77 mM for tRNAAsp (pH 7.5, recombinant wild-type enzyme); 0.83 mM for tRNAAsn (pH 7.5, recombinant wild-type enzyme); 0.85 mM for tRNAAsp (pH 7.5, recombinant mutant L81N enzyme); 0.87 mM for tRNAAsp (pH 7.5, recombinant mutant L86M enzyme); 1.87 mM for tRNAAsn (pH 7.5, recombinant mutant L81N enzyme); 2.23 mM for tRNAAsn (pH 7.5, recombinant mutant L86M enzyme)
kcat: the wild-type enzyme has a kcat for tRNAAsp that is 60% higher than that of tRNAAsn; 0.014 s-1 for tRNAAsn (pH 7.5, recombinant wild-type enzyme); 0.015 s-1 for tRNAAsn (pH 7.5, recombinant mutant L86M enzyme); 0.021 s-1 for tRNAAsp (pH 7.5, recombinant mutant L86M enzyme); 0.022 s-1 for tRNAAsp (pH 7.5, recombinant wild-type enzyme); 0.026 s-1 for tRNAAsn (pH 7.5, recombinant mutant L81N enzyme); 0.028 s-1 for tRNAAsp (pH 7.5, recombinant mutant L81N enzyme)
Variants: L81N (site-directed mutagenesis, the mutation in the anticodon binding domain doubles the kcat for tRNAAsn as compared to the wild-type enzyme); L81N/L86M (site-directed mutagenesis, the mutation in the anticodon binding domain alters the tRNA specificity as compared to the wild-type enzyme, the L81N/L86M mutant does not follow Michaelis-Menten kinetics); L86M (site-directed mutagenesis, the mutation in the anticodon binding domain alters the tRNA specificity as compared to the wild-type enzyme); mutations in the anticodon binding domain of Helicobacter pylori ND-AspRS, e.g. at L81, L86, N82, and M87, reduce this enzymes ability to misacylate tRNAAsn and enhance tRNAAsp specificity, in a manner that correlates with the toxicity of the enzyme in Escherichia coli, overview
pH optimum: 7.5 (assay at)
Storage: -20°C, purified recombinant enzyme, in 50% glycerol, and 33 mM phosphate, pH 7.4, 3 mM Tris-HCl, 1.5 mM 2-mercaptoethanol, and 0.5 mM phenylmethanesulfonyl fluoride, stable for months
Cloning: overexpression of His-tagged AsnRS in Escherichia coli strain DH5alpha, the enzyme is toxic when heterologously overexpressed in Escherichia coli, because of sequestration of tRNAAsn as Asp-tRNAAsn, this toxicity is rescued upon coexpression of the Helicobacter pylori Asp/Glu-Adt, EC 6.3.5.6
Purification: recombinant His-tagged AsnRS from Escherichia coli strain DH5alpha by nickel affinity chromatography

Bernard, D.; Akochy, P.M.; Bernier, S.; Fisette, O.; Brousseau, O.C.; Chenevert, R.; Roy, P.H.; Lapointe, J. Inhibition by L-aspartol adenylate of a nondiscriminating aspartyl-tRNA synthetase reveals differences between the interactions of its active site with tRNAAsp and tRNAAsn (2007), J. Enzyme Inhib. Med. Chem., 22, 77-82.
Organisms: Pseudomonas aeruginosa
Reaction and mechanism: ATP + L-aspartate + tRNAAsx = AMP + diphosphate + L-aspartyl-tRNAAsx (via reaction intermediate L-aspartyl adenylate)
Natural substrates and products: ATP + L-aspartate + tRNAAsp -> AMP + diphosphate + aspartyl-tRNAAsp
Substrates and products: ATP + L-aspartate + tRNAAsx -> AMP + diphosphate + L-aspartyl-tRNAAsx (preparation of recombinant tRNA substrates from Pseudomonas aeruginosa and Saccharomyces cerevisiae, overview, activity with two variants C36U and C38U of yeast tRNAAsp)
Cofactors: ATP
Metals and ions: Mg2+
Inhibitors (-): L-aspartol adenylate (i.e. Asp-ol-AMP, a stable analogue of the natural reaction intermediate L-aspartyl adenylate, biphasic, competitive inhibition, differential inhibition of tRNAAsp and tRNAAsn aspartylation by the enzyme, overview)
Ki: inhibition kinetics; 0.041 mM for L-aspartol adenylate (tRNAAsp aspartylation); 0.215 mM for L-aspartol adenylate (tRNAAsn aspartylation)
Cloning: expression of C-terminally His-tagged enzyme in strain ADD1976
Purification: recombinant His-tagged enzyme from strain ADD1976 by nickel affinity chromatography

Cardoso, A.M.; Polycarpo, C.; Martins, O.B.; Soell, D. A non-discriminating aspartyl-tRNA synthetase from Halobacterium salinarum (2006), RNA Biol., 3, 110-114.
Organisms: Halobacterium salinarum, Halobacterium salinarum NRC 1
Natural substrates and products: ATP + L-aspartate + tRNAAsn -> AMP + diphosphate + aspartyl-tRNAAsn (reaction via transamidation mechanism) [Halobacterium salinarum, Halobacterium salinarum NRC 1]; ATP + L-aspartate + tRNAAsp -> AMP + diphosphate + aspartyl-tRNAAsp [Halobacterium salinarum, Halobacterium salinarum NRC 1]; the tRNA-dependent transamidation pathway is the essential route for Asn-tRNAAsn formation in organisms that lack an asparaginyl-tRNA synthetase. This pathway relies on ND-AspRS, an enzyme with relaxed tRNA specificity, to form Asp-tRNAAsn, the misacylated tRNA is then converted to Asn-tRNAAsn by the action of an Asp-tRNAAsn amidotransferase, EC 6.3.5.6 [Halobacterium salinarum, Halobacterium salinarum NRC 1]
Substrates and products: ATP + L-aspartate + tRNAAsn -> AMP + diphosphate + aspartyl-tRNAAsn (in vivo expressed Halobacterium salinarum tRNAAsn, reaction via transamidation mechanism) [Halobacterium salinarum, Halobacterium salinarum NRC 1]; ATP + L-aspartate + tRNAAsp -> AMP + diphosphate + aspartyl-tRNAAsp (in vivo expressed Halobacterium salinarum tRNAAsp) [Halobacterium salinarum]; the Halobacterium salinarum enzyme is unable to use Escherichia coli tRNA as substrate [Halobacterium salinarum, Halobacterium salinarum NRC 1]
Cofactors: ATP [Halobacterium salinarum]
Metals and ions: Mg2+ [Halobacterium salinarum]; NaCl (required at 0.1-3 M, salt dependence profile, overview) [Halobacterium salinarum]
Variants: H26A (site-directed mutagenesis, mutation the amino acid located in the AspRS anticodon binding domain limits the specificity of this nondiscriminating enzyme towards tRNAAsn, altered tRNA substrate specificity compared to the wild-type enzyme, overview) [Halobacterium salinarum]; H26A/P84A (site-directed mutagenesis, mutation the amino acid located in the AspRS anticodon binding domain limits the specificity of this nondiscriminating enzyme towards tRNAAsn, altered tRNA substrate specificity compared to the wild-type enzyme, overview) [Halobacterium salinarum]; H26A/P84K (site-directed mutagenesis, mutation the amino acid located in the AspRS anticodon binding domain limits the specificity of this nondiscriminating enzyme towards tRNAAsn, altered tRNA substrate specificity compared to the wild-type enzyme, overview) [Halobacterium salinarum]; H26Q (site-directed mutagenesis, mutation the amino acid located in the AspRS anticodon binding domain limits the specificity of this nondiscriminating enzyme towards tRNAAsn, altered tRNA substrate specificity compared to the wild-type enzyme, overview) [Halobacterium salinarum]; H26Q/P84A (site-directed mutagenesis, mutation the amino acid located in the AspRS anticodon binding domain limits the specificity of this nondiscriminating enzyme towards tRNAAsn, altered tRNA substrate specificity compared to the wild-type enzyme, overview) [Halobacterium salinarum]; H26Q/P84K (site-directed mutagenesis, mutation the amino acid located in the AspRS anticodon binding domain limits the specificity of this nondiscriminating enzyme towards tRNAAsn, altered tRNA substrate specificity compared to the wild-type enzyme, overview) [Halobacterium salinarum]; P84A (site-directed mutagenesis, mutation the amino acid located in the AspRS anticodon binding domain limits the specificity of this nondiscriminating enzyme towards tRNAAsn, altered tRNA substrate specificity compared to the wild-type enzyme, overview) [Halobacterium salinarum]; P84K (site-directed mutagenesis, mutation the amino acid located in the AspRS anticodon binding domain limits the specificity of this nondiscriminating enzyme towards tRNAAsn, altered tRNA substrate specificity compared to the wild-type enzyme, overview) [Halobacterium salinarum]
pH optimum: 7.2 (aminoacylation assay at) [Halobacterium salinarum]
Temperature optimum: 37 °C (assay at) [Halobacterium salinarum]
Stability: ND-AspRS is stable in low and high salt [Halobacterium salinarum]
Cloning: gene aspS, phylogenetic tree, expression of His-tagged wild-type and mutant ND-AspRS in Escherichia coli strain trpA34, carrying a D60N mutation in trpA leading to tryptophan auxotrophy, co-expression of tRNAAsn leading to restoration of tryptophan prototrophy by missense suppression of the trpA34 mutant with heterologously in vivo formed Asp-tRNAAsn [Halobacterium salinarum]
Purification: recombinant His-tagged wild-type and mutant ND-AspRS in Escherichia coli strain trpA34 by nickel affinity chromatography [Halobacterium salinarum]

Kazakov, T.; Vondenhoff, G.H.; Datsenko, K.A.; Novikova, M.; Metlitskaya, A.; Wanner, B.L.; Severinov, K. Escherichia coli peptidase A, B, or N can process translation inhibitor microcin C (2008), J. Bacteriol., 190, 2607-2610.
Organisms: Escherichia coli
Inhibitors (-): heptapeptide-nucleotide microcin C (McC, an antimicrobial nucleotide peptide that targets and strongly inhibits aspartyl-tRNA synthetase. The inhibitor cannot be processed by the nonspecific oligopeptidases PepA, PepB, or PepN, the rate-limiting step of McC processing in vitro is deformylation of the first methionine residue of McC, structure, massspectrometric analysis of McC produced by wild-type Escherichia coli cells, overview)

Uluc, K.; Baskan, O.; Yildirim, K.A.; Ozsahin, S.; Koseoglu, M.; Isak, B.; Scheper, G.C.; Gunal, D.I.; van der Knaap, M.S. Leukoencephalopathy with brain stem and spinal cord involvement and high lactate: a genetically proven case with distinct MRI findings (2008), J. Neurol. Sci., 273, 118-122.
Organisms: Homo sapiens
Natural substrates and products: mutations in the DARS2 gene lead to Leukoencephalopathy with brainstem and spinal cord involvement and lactate elevation as a disorder with an autosomal recessive mode of inheritance, the phenotype includes cerebellar, pyramidal and dorsal column dysfunctions, overview
Localisation: mitochondrion
Source tissue: brain; brain stem; spinal cord
Variants: naturylla occuring gene DARS2 mutant phenotype, overview
Cloning: gene DARS2, DNA and amino acid analysis of wild-type and mutant enzyme

Ryckelynck, M.; A Paulus, C.; Frugier, M. Post-translational modifications guard yeast from misaspartylation (2008), Biochemistry, 47, 12476-12482.
Organisms: Saccharomyces cerevisiae
Natural substrates and products: ATP + L-aspartate + tRNAAsx -> AMP + diphosphate + L-aspartyl-tRNAAsx; the enzyme is downregulated at the post-transcriptional level in a complex retro-inhibition mechanism, the cell equilibrates cellular concentrations of tRNAAsp, AspRS, and its encoding mRNA to hinder AspRS accumulation and avoid misacylation of heterologous tRNAs, proteomic analysis, overview
Localisation: cytosol
Post-translational modification: post-translational modifications in the N-terminal extension of AspRS neutralizing the lysine-rich motif contained in this domain
Variants: AspRS overexpression leads deprivation of the gene's 5'-untranslated region, that is essential for directing mRNA recognition by the protein and initiating the retro-inhibition process, but does not lead to increased tRNAAsn and/or tRNAGlu misaspartylation or the logical consecutive post-translational stress; R485K (a catalytic site mutant)
Cloning: expression in YBC-603 cells

Bailly, M.; Blaise, M.; Lorber, B.; Thirup, S.; Kern, D. Isolation, crystallization and preliminary X-ray analysis of the transamidosome, a ribonucleoprotein involved in asparagine formation (2009), Acta Crystallogr. Sect. F, 65, 577-581.
Organisms: Thermus thermophilus
Natural substrates and products: ATP + L-aspartate + tRNAAsn -> AMP + diphosphate + L-aspartyl-tRNAAsn (Thermus thermophilus deprived of asparagine synthetase snthesizes Asn on tRNAAsn via a tRNA-dependent pathway involving a nondiscriminating aspartyl-tRNA synthetase that charges Asp onto tRNAAsn prior to conversion of the Asp to Asn by GatCAB)
Cofactors: ATP
Localisation: transamidosome (the partners involved in tRNA-dependent Asn formation assemble into a ternary complex called the transamidosome, consisting of the ND-AspRS, GatCAD amidotransferase, and tRNAAsn)
Subunits: trimer (ternary complex, transamidosome, ND-AspRS-GatCAB-tRNAAsn)
Molecular weight: 300000 Da (ternary complex, transamidosome, ND-AspRS-GatCAB-tRNAAsn, theoretical); 380000 Da (ternary complex, transamidosome, ND-AspRS-GatCAB-tRNAAsn, determined by gel filtration); 400000 Da (ternary complex, transamidosome, ND-AspRS-GatCAB-tRNAAsn, determined by static light scattering, SLS)
pH optimum: 7.2 (activity measurement of the transamidosome)
Temperature optimum: 37 °C (activity measurement of the transamidosome)
Crystal structure: a complete dataset of the transamidosome is collected to 3 A resolution
Cloning: for expression in Escherichia coli cells
Purification: the transamidosome complex is isolated by preparative gel filtration on a Superdex G200 column

Merritt, E.A.; Arakaki, T.L.; Larson, E.T.; Kelley, A.; Mueller, N.; Napuli, A.J.; Zhang, L.; Deditta, G.; Luft, J.; Verlinde, C.L.; Fan, E.; Zucker, F.; Buckner, F.S.; Van Voorhis, W.C.; Hol, W.G. Crystal structure of the aspartyl-tRNA synthetase from Entamoeba histolytica (2010), Mol. Biochem. Parasitol., 169, 95-100.
Organisms: Entamoeba histolytica
Natural substrates and products: AspRS must perform two sequential reactions. The first reaction is the formation of aspartyladenylate from the free amino acid and ATP, releasing diphosphate. The second reaction is the displacement of the adenylate moiety by the 3'-OH of the terminal adenosine of the tRNAAsp acceptor arm, yielding the covalently linked Asp-tRNAAsp. The active site must therefore bind the two initial reactants, Asp and ATP, and also provide access for the properly positioned acceptor stem of a bound tRNA molecule
Localisation: cytosol
Subunits: homodimer (structure modelling, overview); AspRS is a class IIb aminoacyl-tRNA synthetase showing conserved structural features, overview
Crystal structure: purified AspRS, sitting drop vapour diffusion method, 0.0002 ml of 9 mg/ml protein is mixed with 0.0002 ml of reservoir solution containing 0.2 M lithium sulfate, 0.1 M Bis-Tris, pH 5.5, and 23% w/v PEG 3350, X-ray diffraction structure determination and analysis at 2.8 A resolution
Cloning: recombinant expression of the N-terminally His-tagged AspRS
Purification: recombinant His-tagged AspRS, cleavage of the N-terminal His-tag

Blaise, M.; Bailly, M.; Frechin, M.; Behrens, M.A.; Fischer, F.; Oliveira, C.L.; Becker, H.D.; Pedersen, J.S.; Thirup, S.; Kern, D. Crystal structure of a transfer-ribonucleoprotein particle that promotes asparagine formation (2010), EMBO J., 29, 3118-3129.
Organisms: Thermus thermophilus
Natural substrates and products: ATP + L-aspartate + tRNAAsn -> AMP + diphosphate + L-aspartyl-tRNAAsn
Substrates and products: ATP + L-aspartate + tRNAAsn -> AMP + diphosphate + L-aspartyl-tRNAAsn (ND-AspRSKtRNAAsn complex and of the transamidosome and mechanism of transamidation, overview. A scaffold tRNAAsn mediates stability and integrity of the complex)
Cofactors: ATP
Metals and ions: Mg2+ (required)
KM: pre-steady-state and steady-state aminoacylation kinetics of the ND-AspRSK-tRNAAsn complex and of the transamidosome, overview
Function: physiological function (during tRNA-dependent asparagine formation, tRNAAsn promotes assembly of a ribonucleoprotein particle called transamidosome that allows channelling of the aa-tRNA from non-discriminating aspartyl-tRNA synthetase active site to the GatCAB amidotransferase site. A transamidosome particle is formed by two GatCABs, two dimeric nondiscriminating-AspRSs and four tRNAsAsn molecules. In the complex, only two tRNAs are bound in a functional state, whereas the two other ones act as an RNA scaffold enabling release of the asparaginyl-tRNAAsn without dissociation of the complex. The transamidosome constitutes a transfer-ribonucleoprotein particle in which tRNAs serve the function of both substrate and structural foundation for a large molecular machine)
Subunits: comparison of three-dimensional transamidosome complex structures in crystals and in solution, overview
pH optimum: 7.2 (assay at)
Temperature optimum: 25 °C (assay at)
Temperature range: 10-85 °C (transamidosome complex: ND-AspRS is thermostable up to 70°C, but its thermostability increases when complexed to tRNAAsn. tRNAAsn is very stable, as its melting temperature is 85°C. the GatCAB is poorly protected against heat inactivation, as its denaturation starts at 40°C, but when complexed in the transamidosome, the GatCAB becomes fully thermostable at 85°C)
Crystal structure: purified 520 kDa transamidosome complex formed by two dimeric nondiscriminating-AspRSs, two trimeric GatCABs, and four tRNAsAsn molecules, X-ray diffraction structure determination and analysis at 3.0 A resolution, molecular replacement

Enzyme: EC 6.1.1.23: aspartate-tRNAAsn ligase.
Class: Ligases > Forming carbon-oxygen bonds > Ligases forming aminoacyl-tRNA and related compounds
Synonyms: aspartate tRNA synthetase, Aspartic acid translase, Aspartyl ribonucleic synthetase, aspartyl tRNA synthetase, aspartyl-transfer ribonucleate synthetase, Aspartyl-transfer ribonucleic acid synthetase, Aspartyl-transfer RNA synthetase, Aspartyl-tRNA synthetase, AspRS, EC 6.1.1.12, More, ND-AspRS, non-discriminating aspartyl-tRNA synthetase, nondicriminating AspRS, nondiscriminating aspartyl-tRNA synthetase, nondiscriminating AspRS, Synthetase, aspartyl-transfer ribonucleate
KEGG pathways: Aminoacyl-tRNA biosynthesis
MetaCyc pathways: L-asparagine biosynthesis III (tRNA-dependent); tRNA charging
BRENDA pathways: aspartate and asparagine metabolism
Tumbula-Hansen 2002, Protein: aspS (O26328) [Methanothermobacter thermautotrophicus, Methanothermobacter thermautotrophicus DSM 1053]
Tumbula-Hansen 2002, Names used: nondiscriminating aspartyl-tRNA synthetase [Methanothermobacter thermautotrophicus]
Min 2003, Names used: ND-AspRS [Chlamydia trachomatis, Halobacterium salinarum, Deinococcus radiodurans]; nondiscriminating aspartyl-tRNA synthetase [Chlamydia trachomatis, Halobacterium salinarum, Deinococcus radiodurans]
Akochy 2004, Protein: PAO1
Akochy 2004, Names used: Aspartyl-tRNA synthetase; AspRS; nondicriminating AspRS
Bernard 2006, Protein: gene aspS
Bernard 2006, Names used: Aspartyl-tRNA synthetase; nondiscriminating AspRS
Sato 2007, Protein: a crenarchaeon, strain 7 [Sulfurisphaera tokodaii]
Sato 2007, Names used: nondiscriminating aspartyl-tRNA synthetase [Sulfurisphaera tokodaii]
Suzuki 2007, Protein: a crenarchaeon, strain 7, gene ST0205 [Sulfurisphaera tokodaii]
Suzuki 2007, Names used: nondiscriminating aspartyl-tRNA synthetase [Sulfurisphaera tokodaii]
Chuawong 2006, Names used: ND-AspRS; nondiscriminating aspartyl-tRNA synthetase
Bernard 2007, Names used: ND-AspRS; nondiscriminating aspartyl-tRNA synthetase
Cardoso 2006, Protein: aspS (O07683) (gene aspS, ND-AspRS; gene aspS) [Halobacterium salinarum, Halobacterium salinarum NRC 1]
Cardoso 2006, Names used: ND-AspRS [Halobacterium salinarum]; non-discriminating aspartyl-tRNA synthetase [Halobacterium salinarum]
Uluc 2008, Protein: gene DARS2
Uluc 2008, Names used: Aspartyl-tRNA synthetase
Ryckelynck 2008, Names used: Aspartyl-tRNA synthetase; AspRS
Bailly 2009, Names used: Aspartyl-tRNA synthetase; ND-AspRS; nondiscriminating aspartyl-tRNA synthetase
Merritt 2010, Protein: C4LZN0
Merritt 2010, Names used: Aspartyl-tRNA synthetase; AspRS; AspRS is a class IIb aminoacyl-tRNA synthetase
Blaise 2010, Names used: non-discriminating aspartyl-tRNA synthetase